Reaction catalysed:
- (2R)-2-phosphoglycerate + H2O = (R)-glycerate + phosphate
Rhea reactions: (2R)-2-phosphoglycerate + H2O = (R)-glycerate + phosphate (RHEA:21156)

This is EC 3.1.3.20, phosphoglycerate phosphatase.
Class: Hydrolases (EC 3.-.-.-) > Acting on ester bonds (EC 3.1.-.-) > Phosphoric monoester hydrolases (EC 3.1.3.-)
